# ERCC8 (ERCC excision repair 8, CSA ubiquitin ligase complex subunit)

Organism: Homo sapiens
Source: UbiBrowser, known E3 ligase substrates

E3 family: DWD

Substrates (1):
- ERCC6 (ERCC excision repair 6, chromatin remodeling factor): CSA-dependent degradation of CSB by the ubiquitin-proteasome pathway establishes a link between complementation factors of the Cockayne syndrome; PMID 22199232, 16751180
